Pyrimidine (cpd00316) in ModelSEED biochemistry

formula C4H4N2, charge 0, mass 80.0; SMILES c1cncnc1; InChIKey CZPWVGJYEJSRLH-UHFFFAOYSA-N

Synonyms: Pyrimidine base

KEGG C00396

Formed in:
- H2O + Pyrimidine 5'-nucleotide => H+ + ribose-5-phosphate + Pyrimidine (rxn01562, EC 3.2.2.10)
- H2O + N-D-Ribosylpyrimidine <=> H+ + D-Ribose + Pyrimidine (rxn01563, EC 3.2.2.8)
- Phosphate + N-D-Ribosylpyrimidine <=> H+ + Pyrimidine + Ribose 1-phosphate (rxn01650, EC 2.4.2.2)
- H2O + Pyrimidine 5'-nucleotide => H+ + Pyrimidine + alpha-D-Ribose 5-phosphate (rxn15312, EC 3.2.2.10)
- H2O + N-D-Ribosylpyrimidine => H+ + Pyrimidine + beta-D-Ribofuranose (rxn15313, EC 3.2.2.8)